DICER1: pathway-derived functional interactions
Reactome functional interaction network. Organism: Homo sapiens.

DICER1 is acted on by [expression control] STAT3.
DICER1 is functionally linked, without direction, to [same complex] AGO2, PRKRA, TARBP2.